pyrazolanthrone
organism not stated, Comparative Toxicogenomics Database, MeSH C432165

Pyrazolanthrone results in decreased activity of protein:
- MAPK8 (PMID 16186332)
- MAPK9 (PMID 20152896)

Pyrazolanthrone results in increased expression of mRNA:
- TH (PMID 18950629)

Interactions in context:
- pyrazolanthrone inhibits the reaction [[Clioquinol binds to Copper] which results in increased degradation of APP protein modified form] (PMID 17680773)
- pyrazolanthrone inhibits the reaction [[neocuproine binds to Copper] which results in increased degradation of APP protein modified form] (PMID 17680773)
- pyrazolanthrone inhibits the reaction [[Oxyquinoline binds to Copper] which results in increased degradation of APP protein modified form] (PMID 17680773)
- pyrazolanthrone inhibits the reaction [[pyrrolidine dithiocarbamic acid binds to Copper] which results in increased degradation of APP protein modified form] (PMID 17680773)
- pyrazolanthrone inhibits the reaction [Acetaminophen results in increased expression of BCL2 protein modified form] (PMID 20166895)
- pyrazolanthrone inhibits the reaction [Acetaminophen results in increased expression of BCL2L1 protein modified form] (PMID 20166895)
- pyrazolanthrone inhibits the reaction [Asbestos, Serpentine results in increased expression of CASP9 protein] (PMID 25530474)
- pyrazolanthrone inhibits the reaction [TNF protein results in increased expression of ICAM1 protein] (PMID 22583650)
- pyrazolanthrone inhibits the reaction [[IFNG protein co-treated with nickel sulfate] results in increased expression of IL12A mRNA] (PMID 20525893)
- pyrazolanthrone inhibits the reaction [Asbestos, Serpentine results in increased phosphorylation of MAPK8 protein] (PMID 25530474)
- pyrazolanthrone inhibits the reaction [Asbestos, Serpentine results in increased phosphorylation of MAPK9 protein] (PMID 25530474)
- pyrazolanthrone inhibits the reaction [Tetradecanoylphorbol Acetate results in increased expression of MMP9] (PMID 26807887)
- pyrazolanthrone inhibits the reaction [Asbestos, Serpentine results in increased expression of PARP1 protein] (PMID 25530474)
- pyrazolanthrone inhibits the reaction [3-(2-hydroxy-4-(1,1-dimethylheptyl)phenyl)-4-(3-hydroxypropyl)cyclohexanol results in increased expression of TH mRNA] (PMID 18950629)
- pyrazolanthrone inhibits the reaction [TNF protein results in increased expression of VCAM1 protein] (PMID 22583650)

Effects on cell and tissue processes:
- pyrazolanthrone affects negative regulation of JNK cascade (PMID 23423712, 23437203, 23591579)
- pyrazolanthrone results in increased negative regulation of JNK cascade (PMID 28722351)
- pyrazolanthrone affects negative regulation of JUN kinase activity (PMID 23219847, 23603059)
- pyrazolanthrone inhibits the reaction [Asbestos, Serpentine results in increased positive regulation of apoptotic DNA fragmentation], in Pulmonary Alveoli, Epithelial Cells, Cell Line, Tumor (PMID 25530474)
- pyrazolanthrone inhibits the reaction [Asbestos, Serpentine results in increased positive regulation of intrinsic apoptotic signaling pathway], in Pulmonary Alveoli, Epithelial Cells, Cell Line, Tumor (PMID 25530474)
- pyrazolanthrone affects regulation of p38MAPK cascade (PMID 23603106)
